umbelliferone biosynthesis

Source: MetaCyc pathway diagram

Identifier: PWY-6982

Processes:
1. ATP + coenzyme A + 4-coumarate => 4-coumaroyl-CoA + AMP + diphosphate
   catalysed by: 4-coumarate coenzyme A ligase 1; cinnamate:CoA ligase [peroxisome]; 4-coumarate--CoA ligase 1; sinapate coenzyme A ligase / 4-coumarate coenzyme A ligase; cinnamate:CoA ligase [peroxisome] (needs or is activated by Mg2+ [peroxisome], K+ [peroxisome]); 4CL3; CouB; 4CL2; 4-coumarate coenzyme A ligase (needs or is activated by Mg2+); 4-coumarate coenzyme A ligase; FerA
2. 4-coumaroyl-CoA + 2-oxoglutarate + O2 => 2,4-dihydroxycinnamoyl-CoA + CO2 + succinate
   catalysed by: IbF6H2-1-1; 4-coumaroyl 2'-hydroxylase (needs or is activated by Fe2+) (inhibited by psoralen)
3. 2,4-dihydroxycinnamoyl-CoA => umbelliferone + coenzyme A
